GINsim logical model, repository saran-pankaew/CRC_model: CRC_model_20230413_noSurvival


Species
- CDK1: levels 0-1
- CDK2: levels 0-1
- Proliferation: levels 0-1
- CASP3: levels 0-1
- BCL2: levels 0-1
- Apoptosis: levels 0-1
- ATR: levels 0-1
- ATM: levels 0-1
- RS: levels 0-1. It seems that this node only needs the activation from CDC6... We have to think more of the way to better parameterized this node...
- Mitotic_Catastrophe: levels 0-1
- NFkB: levels 0-1
- LEF1: levels 0-1
- FGFR: levels 0-1; fixed
- EGF: levels 0-1; fixed
- TGFb: levels 0-1; fixed
- DSB_SSB: levels 0-1; fixed
- RAS: levels 0-1
- EGFR: levels 0-1
- SOS1: levels 0-1
- BRAF: levels 0-1
- ERK_1_2: levels 0-1
- MEK_1_2: levels 0-1
- p38: levels 0-1
- TP53: levels 0-1
- TAK1: levels 0-1
- CHEK1: levels 0-1
- MK2: levels 0-1
- CDC25B_C: levels 0-1
- CHEK2: levels 0-1
- CDC25A: levels 0-1
- CDK4_6: levels 0-1
- MYC: levels 0-1
- CDKN1A: levels 0-1
- Wnt: levels 0-1; fixed
- JNK: levels 0-1
- AKT: levels 0-1
- MTORC1: levels 0-1
- p21: levels 0-1
- GSK3B: levels 0-1
- CHUK: levels 0-1
- STAT3: levels 0-1
- S6: levels 0-1
- PI3K: levels 0-1
- MTORC2: levels 0-1
- IFNAR: levels 0-1
- NLK: levels 0-1
- IkB: levels 0-1
- CASP8: levels 0-1
- TRAF6: levels 0-1
- SMAD4: levels 0-1
- CDC6: levels 0-1
- bCAT: levels 0-1
- JUN: levels 0-1
- TNF: levels 0-1; fixed
- IRAK4: levels 0-1
- IKK: levels 0-1
- IL6: levels 0-1; fixed
- JAK: levels 0-1
- PTPN1: levels 0-1
- BCL2L11: levels 0-1
- FOXO1: levels 0-1
- IFNA: levels 0-1; fixed
- FADD: levels 0-1
- PDK1: levels 0-1
- IL1R1: levels 0-1; fixed
- MYD88: levels 0-1
- DNA_repair: levels 0-1
- PLK1: levels 0-1
- PKMYT1: levels 0-1
- Wee1: levels 0-1
- pRB: levels 0-1
- E2F1: levels 0-1
- APC: levels 0-1

Logical rules
- CDK1: level 1 if active inputs are exactly {CDC25A, CDK2}; level 1 if active inputs are exactly {CDC25B_C, CDK2}; level 1 if active inputs are exactly {CDC25B_C, CDC25A, CDK2}; otherwise 0
   inputs: PKMYT1 (inhibits), Wee1 (inhibits), CDC25B_C (activates), CDC25A (activates), CDK2 (activates)
- CDK2: level 1 if (CDC25A or E2F1) and CDK4_6 and not CDKN1A and not p21; otherwise 0
   inputs: p21 (inhibits), MYC (activates), CDKN1A (inhibits), CDC25A (activates), CDK4_6 (activates), E2F1 (activates)
- Proliferation: level 1 if active inputs are exactly {CDK2}; level 1 if active inputs are exactly {CDK1}; level 1 if active inputs are exactly {CDK1, CDK2}; otherwise 0
   inputs: CDK1 (activates), CDK2 (activates)
- CASP3: level 1 if active inputs are exactly {CASP8}; level 1 if active inputs are exactly {TP53}; level 1 if active inputs are exactly {TP53, CASP8}; otherwise 0
   inputs: AKT (inhibits), CASP8 (activates), p38 (inhibits), TP53 (activates)
- BCL2: level 1 if active inputs are exactly {JNK}; level 1 if active inputs are exactly {ERK_1_2}; level 1 if active inputs are exactly {ERK_1_2, JNK}; otherwise 0
   inputs: ERK_1_2 (activates), JNK (activates), BCL2L11 (inhibits)
- Apoptosis: level 1 if active inputs are exactly {CASP3}; otherwise 0
   inputs: BCL2 (inhibits), CASP3 (activates)
- ATR: level 1 if active inputs are exactly {DSB_SSB}; otherwise 0
   inputs: DSB_SSB (activates)
- ATM: level 1 if active inputs are exactly {DSB_SSB}; otherwise 0
   inputs: DSB_SSB (activates)
- RS: level 1 if active inputs are exactly {CDC6}; otherwise 0
   inputs: CHEK1 (inhibits), CDC6 (activates)
- Mitotic_Catastrophe: level 1 if (CDK1 or CDK2) and DSB_SSB and RS; otherwise 0
   inputs: CDK1 (activates), DSB_SSB (activates), RS (activates), CDK2 (activates)
- NFkB: level 1 if active inputs are exactly {NLK}; level 1 if active inputs are exactly {GSK3B}; level 1 if active inputs are exactly {GSK3B, NLK}; level 1 if active inputs are exactly {AKT}; level 1 if active inputs are exactly {AKT, NLK}; level 1 if active inputs are exactly {AKT, GSK3B}; level 1 if active inputs are exactly {AKT, GSK3B, NLK}; otherwise 0
   inputs: CHUK (inhibits), AKT (activates), IkB (inhibits), NLK (activates), GSK3B (activates)
- LEF1: level 1 if active inputs are exactly {bCAT}; level 1 if active inputs are exactly {SMAD4}; level 1 if active inputs are exactly {SMAD4, bCAT}; otherwise 0
   inputs: SMAD4 (activates), NLK (inhibits), bCAT (activates)
- RAS: level 1 if SOS1 or RAS or FGFR or EGFR; otherwise 0
   inputs: RAS (activates), EGFR (activates), FGFR (activates), SOS1 (activates)
- EGFR: level 1 if active inputs are exactly {EGF}; otherwise 0
   inputs: EGF (activates), ERK_1_2 (inhibits)
- SOS1: level 1 if active inputs are exactly {IL6}; otherwise 0
   inputs: IL6 (activates)
- BRAF: level 1 if active inputs are exactly {RAS}; level 1 if active inputs are exactly {RAS, BRAF}; otherwise 0
   inputs: BRAF (activates), RAS (activates), ERK_1_2 (inhibits)
- ERK_1_2: level 1 if active inputs are exactly {MEK_1_2}; otherwise 0
   inputs: p38 (inhibits), MEK_1_2 (activates)
- MEK_1_2: level 1 if active inputs are exactly {BRAF}; otherwise 0
   inputs: BRAF (activates)
- p38: level 1 if active inputs are exactly {MEK_1_2, TAK1, DSB_SSB}; otherwise 0
   inputs: MEK_1_2 (activates), DSB_SSB (activates), TAK1 (activates), TP53 (inhibits)
- TP53: level 1 if active inputs are exactly {CHEK1, CHEK2}; otherwise 0
   inputs: CHEK2 (activates), AKT (inhibits), CHEK1 (activates)
- TAK1: level 1 if active inputs are exactly {TRAF6}; level 1 if active inputs are exactly {Wnt}; level 1 if active inputs are exactly {Wnt, TRAF6}; level 1 if active inputs are exactly {TGFb}; level 1 if active inputs are exactly {TGFb, TRAF6}; level 1 if active inputs are exactly {TGFb, Wnt}; level 1 if active inputs are exactly {TGFb, Wnt, TRAF6}; otherwise 0
   inputs: TRAF6 (activates), TGFb (activates), Wnt (activates)
- CHEK1: level 1 if active inputs are exactly {ATR}; otherwise 0
   inputs: ATR (activates), PLK1 (inhibits)
- MK2: level 1 if active inputs are exactly {p38}; otherwise 0
   inputs: p38 (activates)
- CDC25B_C: level 1 if active inputs are exactly {CDK1}; otherwise 0
   inputs: CHEK1 (inhibits), CDK1 (activates), MK2 (inhibits)
- CHEK2: level 1 if active inputs are exactly {ATM}; level 1 if active inputs are exactly {PLK1}; otherwise 0
   inputs: ATM (activates), PLK1 (activates)
- CDC25A: level 1 if active inputs are exactly {}; otherwise 0
   inputs: CHEK2 (inhibits), CHEK1 (inhibits), MK2 (inhibits)
- CDK4_6: level 1 if (STAT3 or MYC or p38 or LEF1 or NFkB) and not CHUK and not GSK3B; otherwise 0
   inputs: CHUK (inhibits), LEF1 (activates), MYC (activates), STAT3 (activates), p38 (activates), NFkB (activates), GSK3B (inhibits)
- MYC: level 1 if (ERK_1_2 or LEF1 or PLK1 or AKT or E2F1) and not SMAD4; otherwise 0
   inputs: SMAD4 (inhibits), AKT (activates), LEF1 (activates), MYC (activates), ERK_1_2 (activates), PLK1 (activates), E2F1 (activates)
- CDKN1A: level 1 if active inputs are exactly {SMAD4}; level 1 if active inputs are exactly {TP53}; level 1 if active inputs are exactly {TP53, SMAD4}; otherwise 0
   inputs: SMAD4 (activates), MYC (inhibits), TP53 (activates)
- JNK: level 1 if active inputs are exactly {Wnt}; level 1 if active inputs are exactly {TAK1}; level 1 if active inputs are exactly {TAK1, Wnt}; level 1 if active inputs are exactly {ERK_1_2}; level 1 if active inputs are exactly {ERK_1_2, Wnt}; level 1 if active inputs are exactly {ERK_1_2, TAK1}; level 1 if active inputs are exactly {ERK_1_2, TAK1, Wnt}; otherwise 0
   inputs: ERK_1_2 (activates), p38 (inhibits), Wnt (activates), TAK1 (activates)
- AKT: level 1 if active inputs are exactly {PI3K, MTORC2}; otherwise 0
   inputs: MTORC2 (activates), CASP3 (inhibits), PI3K (activates), TP53 (inhibits)
- MTORC1: level 1 if active inputs are exactly {AKT}; otherwise 0
   inputs: AKT (activates)
- p21: level 1 if active inputs are exactly {TP53}; otherwise 0
   inputs: AKT (inhibits), MYC (inhibits), TP53 (activates)
- GSK3B: level 1 if active inputs are exactly {}; otherwise 0
   inputs: AKT (inhibits), p38 (inhibits)
- CHUK: level 1 if active inputs are exactly {AKT}; otherwise 0
   inputs: AKT (activates), TAK1 (inhibits)
- STAT3: level 1 if active inputs are exactly {JAK}; level 1 if active inputs are exactly {MTORC1}; level 1 if active inputs are exactly {MTORC1, JAK}; level 1 if active inputs are exactly {JNK}; level 1 if active inputs are exactly {JNK, JAK}; level 1 if active inputs are exactly {JNK, MTORC1}; level 1 if active inputs are exactly {JNK, MTORC1, JAK}; level 1 if active inputs are exactly {TGFb}; level 1 if active inputs are exactly {TGFb, JAK}; level 1 if active inputs are exactly {TGFb, MTORC1}; level 1 if active inputs are exactly {TGFb, MTORC1, JAK}; level 1 if active inputs are exactly {TGFb, JNK}; level 1 if active inputs are exactly {TGFb, JNK, JAK}; level 1 if active inputs are exactly {TGFb, JNK, MTORC1}; level 1 if active inputs are exactly {TGFb, JNK, MTORC1, JAK}; otherwise 0
   inputs: MTORC1 (activates), PTPN1 (inhibits), TGFb (activates), JAK (activates), JNK (activates)
- S6: level 1 if active inputs are exactly {MTORC1}; otherwise 0
   inputs: MTORC1 (activates)
- PI3K: level 1 if active inputs are exactly {IFNAR}; level 1 if active inputs are exactly {EGFR}; level 1 if active inputs are exactly {EGFR, IFNAR}; level 1 if active inputs are exactly {RAS}; level 1 if active inputs are exactly {TGFb}; level 1 if active inputs are exactly {RAS, IFNAR}; level 1 if active inputs are exactly {RAS, EGFR}; level 1 if active inputs are exactly {RAS, EGFR, IFNAR}; level 1 if active inputs are exactly {TGFb, IFNAR}; level 1 if active inputs are exactly {TGFb, EGFR}; level 1 if active inputs are exactly {TGFb, EGFR, IFNAR}; level 1 if active inputs are exactly {TGFb, RAS}; level 1 if active inputs are exactly {TGFb, RAS, IFNAR}; level 1 if active inputs are exactly {TGFb, RAS, EGFR}; level 1 if active inputs are exactly {TGFb, RAS, EGFR, IFNAR}; otherwise 0
   inputs: RAS (activates), EGFR (activates), IFNAR (activates), TGFb (activates)
- MTORC2: level 1 if active inputs are exactly {PI3K}; otherwise 0
   inputs: S6 (inhibits), PI3K (activates)
- IFNAR: level 1 if active inputs are exactly {IFNA}; otherwise 0
   inputs: IFNA (activates)
- NLK: level 1 if active inputs are exactly {TAK1}; otherwise 0
   inputs: TAK1 (activates)
- IkB: level 1 if active inputs are exactly {}; level 1 if active inputs are exactly {IkB}; level 1 if active inputs are exactly {CASP3}; level 1 if active inputs are exactly {CASP3, IkB}; level 1 if active inputs are exactly {CASP3, IkB, IKK}; otherwise 0
   inputs: IkB (activates), CASP3 (activates), IKK (inhibits)
- CASP8: level 1 if active inputs are exactly {FADD}; otherwise 0
   inputs: FADD (activates)
- TRAF6: level 1 if active inputs are exactly {IRAK4}; level 1 if active inputs are exactly {TNF}; level 1 if active inputs are exactly {TNF, IRAK4}; otherwise 0
   inputs: TNF (activates), IRAK4 (activates)
- SMAD4: level 1 if active inputs are exactly {ERK_1_2}; level 1 if active inputs are exactly {TGFb}; level 1 if active inputs are exactly {TGFb, ERK_1_2}; otherwise 0
   inputs: ERK_1_2 (activates), TGFb (activates), PDK1 (inhibits)
- CDC6: level 1 if BRAF and MYC and not PLK1; otherwise 0
   inputs: BRAF (activates), RAS (activates), MYC (activates), PLK1 (inhibits)
- bCAT: level 1 if active inputs are exactly {Wnt}; otherwise 0
   inputs: GSK3B (inhibits), APC (inhibits), Wnt (activates)
- JUN: level 1 if active inputs are exactly {JNK}; level 1 if active inputs are exactly {ERK_1_2}; level 1 if active inputs are exactly {ERK_1_2, JNK}; otherwise 0
   inputs: ERK_1_2 (activates), GSK3B (inhibits), JNK (activates)
- IRAK4: level 1 if active inputs are exactly {MYD88}; otherwise 0
   inputs: MYD88 (activates)
- IKK: level 1 if active inputs are exactly {TAK1}; otherwise 0
   inputs: TAK1 (activates)
- JAK: level 1 if active inputs are exactly {IL6}; level 1 if active inputs are exactly {IFNAR}; level 1 if active inputs are exactly {IFNAR, IL6}; otherwise 0
   inputs: IFNAR (activates), IL6 (activates)
- PTPN1: level 1 if active inputs are exactly {EGFR}; otherwise 0
   inputs: EGFR (activates)
- BCL2L11: level 1 if active inputs are exactly {FOXO1}; otherwise 0
   inputs: FOXO1 (activates)
- FOXO1: level 1 if active inputs are exactly {}; otherwise 0
   inputs: AKT (inhibits), IKK (inhibits)
- FADD: level 1 if active inputs are exactly {TNF}; otherwise 0
   inputs: TNF (activates)
- PDK1: level 1 if active inputs are exactly {PI3K}; otherwise 0
   inputs: PI3K (activates)
- MYD88: level 1 if active inputs are exactly {IL1R1}; otherwise 0
   inputs: IL1R1 (activates)
- DNA_repair: level 1 if active inputs are exactly {TP53}; otherwise 0
   inputs: TP53 (activates)
- PLK1: otherwise 0
   inputs: MK2 (activates)
- PKMYT1: level 1 if active inputs are exactly {JNK}; otherwise 0
   inputs: PLK1 (inhibits), JNK (activates)
- Wee1: level 1 if CDC25A and not CDK1 and not PLK1; otherwise 0
   inputs: CDK1 (inhibits), PLK1 (inhibits), CDC25A (activates)
- pRB: level 1 if not CDK4_6; otherwise 0
   inputs: CDK4_6 (inhibits)
- E2F1: level 1 if not pRB and (E2F1 or MYC); otherwise 0
   inputs: MYC (activates), pRB (inhibits), E2F1 (activates)